# 5-(4-Hydroxyphenyl)-3-oxovalero-delta-lactone
KEGG compound C22570

## Properties
Formula: C11H10O4
Exact mass: 206.0579
Mol weight: 206.19

## Reactions
(2E,4E)-2,4-Dihydroxy-4-[6-(4-hydroxyphenyl)-2,4-dioxodihydro-2H-pyran-3(4H)-ylidene]but-2-enoate + H2O <=> 5-(4-Hydroxyphenyl)-3-oxovalero-delta-lactone + Oxaloacetate (R13076)
5-(4-Hydroxyphenyl)-3-oxovalero-delta-lactone + H2O <=> 5-Hydroxy-5-(4-hydroxyphenyl)-3-oxopentanoate (R13077)

## Pathways
Degradation of flavonoids (map00946)

## Cross-references
PubChem: 497619929
